Ortholog: ATP-dependent DNA helicase
KEGG ortholog K03726
Symbol: helS
EC: 5.6.2.4

[Functional classification]
* KEGG Orthology (KO) > Brite Hierarchies > Protein families: genetic information processing > DNA repair and recombination proteins
* Enzymes > 5. Isomerases > 5.6  Isomerases altering macromolecular conformation > 5.6.2  Enzymes altering nucleic acid conformation > 5.6.2.4  DNA 3'-5' helicase
* DNA repair and recombination proteins > Prokaryotic type > DSBR (double strand breaks repair) > HR (homologous recombination) > Archaeal homologous recombinant proteins

[Cross-references]
* COG: COG1204
* GO: 0003678

[References]
* Richards JD et al. Structure of the DNA repair helicase hel308 reveals DNA binding and autoinhibitory domains. J Biol Chem 283:5118-26 (2008) doi:10.1074/jbc.M707548200
* Li Z et al. Hjm/Hel308A DNA helicase from Sulfolobus tokodaii promotes replication fork regression and interacts with Hjc endonuclease in vitro. J Bacteriol 190:3006-17 (2008) doi:10.1128/JB.01662-07
* Guy CP and Bolt EL. Archaeal Hel308 helicase targets replication forks in vivo and in vitro and unwinds lagging strands. Nucleic Acids Res 33:3678-90 (2005) doi:10.1093/nar/gki685
